# LRP6+FZD1
Organism: Homo sapiens

Ligands in cell-cell communication lists:
WNT1 (Proto-oncogene Wnt-1): listed by CellPhoneDB v5; Signaling by WNT; ligand-receptor; PMID 24032637
WNT10A (Protein Wnt-10a): listed by CellPhoneDB v5; Signaling by WNT; ligand-receptor; PMID 28733458
WNT11 (Protein Wnt-11): listed by CellPhoneDB v5; Signaling by WNT; ligand-receptor; PMID 24532711
WNT16 (Protein Wnt-16): listed by CellPhoneDB v5; Signaling by WNT; ligand-receptor; PMID 24532711
WNT2 (Protein Wnt-2): listed by CellPhoneDB v5; Signaling by WNT; ligand-receptor; PMID 24532711
WNT2B (Protein Wnt-2b): listed by CellPhoneDB v5; Signaling by WNT; ligand-receptor; PMID 24532711
WNT3 (Proto-oncogene Wnt-3): listed by CellPhoneDB v5; Signaling by WNT; ligand-receptor; PMID 24532711
WNT3A (Protein Wnt-3a): listed by CellPhoneDB v5; Signaling by WNT; ligand-receptor; PMID 24532711
WNT4 (Protein Wnt-4): listed by CellPhoneDB v5; Signaling by WNT; ligand-receptor; PMID 24532711
WNT5B (Protein Wnt-5b): listed by CellPhoneDB v5; Signaling by WNT; ligand-receptor; PMID 24532711
WNT6 (Protein Wnt-6): listed by CellPhoneDB v5; Signaling by WNT; ligand-receptor; PMID 24532711
WNT7A (Protein Wnt-7a): listed by CellPhoneDB v5; Signaling by WNT; ligand-receptor; PMID 24532711
WNT7B (Protein Wnt-7b): listed by CellPhoneDB v5; Signaling by WNT; ligand-receptor; PMID 24032637
WNT8A (Protein Wnt-8a): listed by CellPhoneDB v5; Signaling by WNT; ligand-receptor; PMID 24532711
WNT8B (Protein Wnt-8b): listed by CellPhoneDB v5; Signaling by WNT; ligand-receptor; PMID 24532711
WNT9A (Protein Wnt-9a): listed by CellPhoneDB v5; Signaling by WNT; ligand-receptor; PMID 24532711
WNT9B (Protein Wnt-9b): listed by CellPhoneDB v5; Signaling by WNT; ligand-receptor; PMID 24532711